Olfactory receptors-F5
Signalling relations curated in SPIKE. Organism: Homo sapiens.
Mass Import

- Family with members: OR5AC2, OR5P2, OR5H2, OR5H1, OR5P3, OR5K1, OR5J2, OR5M1, OR5M10, OR5H6, OR5AP2, OR5M9, OR5T1, OR5T3, OR5T2, OR5B3, OR5K2, OR5C1, OR5B17, OR8U3, OR5B21, OR5AK2, OR5D18, OR5AS1, OR5D14, OR5L1, OR5I1, OR5A1, OR5B2, OR5V1, OR5AU1, OR5A2, OR5H14, OR5H15, OR5AN1, OR5B12, OR5L2, OR5K4, OR5K3, OR5F1, OR5D16, OR5D13, OR5W2, OR5M3, OR5M8, OR5M11, OR5AR1